Data on one enzyme class from the literature (BRENDA) (part 11 of 18)
Reaction: ATP + acetyl-CoA + HCO3- = ADP + phosphate + malonyl-CoA

IC50 (continued):
- 0.00017 mM for N-[(2S)-4-(4-[[6-(propan-2-yloxy)pyridin-3-yl]oxy]phenyl)butan-2-yl]acetamide (isoform ACC1, in 50 mM Tris-acetate, at 37°C, pH not specified in the publication); Homo sapiens [Keil 2010]
- 0.000172 mM for 3,4-dioxocyclohexa-1,5-diene-1-carboxylic acid (ACC1); Rattus norvegicus [Corbett 2010]
- 0.000175 mM for methyl 4-[4-([2-[(ethylcarbamoyl)amino]-1-benzothiophen-3-yl]carbonyl)piperazin-1-yl]piperidine-1-carboxylate (in 60.6 mM Tris acetate, pH 7.5, 0.00132 mM beta-mercaptoethanol, 5 mM magnesium acetate, 8 mM magnesium sulfate, 10 mM sodium citrate and 1 mg/ml bovine serum albumin, at 37°C); Homo sapiens [Chonan 2011]
- 0.000178 mM for (2R)-1-(5-ethyl-1,2,4-oxadiazol-3-yl)-2-methyl-4-(2-methyl-4-propoxyphenyl)piperazine (pH and temperature not specified in the publication); Homo sapiens [Bourbeau 2013]
- 0.000182 mM for 6'-methoxy-1-[(7-methyl-1H-indazol-5-yl)carbonyl]spiro[piperidine-4,2'-pyrano[2,3-c]pyridin]-4'(3'H)-one (ACC1); Rattus norvegicus [Corbett 2010]
- 0.000184 mM for 1-(4-([4-(4-([2,6-bis(4-fluorophenyl)pyridin-4-yl]carbonyl)piperazin-1-yl)piperidin-1-yl]carbonyl)piperidin-1-yl)ethanone (ACC1/2); Homo sapiens [Chonan 2009]
- 0.000188 mM for 2-methyl-N-(1-[4'-(4-propoxyphenoxy)biphenyl-4-yl]ethyl)propanamide (ACC1); Homo sapiens [Haque 2009]
- 0.00019 mM for 1-ethyl-3-(3-[[4-(3-ethyl-2,4-dioxo-1-oxa-3,7-diazaspiro[4.5]dec-7-yl)piperidin-1-yl]carbonyl]-1-benzothiophen-2-yl)urea (pH and temperature not specified in the publication); Homo sapiens [Kamata 2012a]
- 0.00019 mM for N-(1-methyl-3-[2-[4-(1-methylethoxy)phenoxy]-1,3-thiazol-5-yl]prop-2-yn-1-yl)acetamide (isozyme ACC2); Homo sapiens [Clark 2006]
- 0.00019 mM for N-(3-[trans-5-[4-(cyclopentyloxy)phenoxy]-1,3-dioxan-2-yl]propyl)acetamide (isoform ACC2, in 50 mM Tris-acetate, at 37°C, pH not specified in the publication); Homo sapiens [Keil 2010]
- 0.00019 mM for N-[(2S)-4-(4-[[6-(propan-2-yloxy)pyridin-3-yl]oxy]phenyl)butan-2-yl]acetamide (isoform ACC1, in 50 mM Tris-acetate, at 37°C, pH not specified in the publication); Homo sapiens [Keil 2010]
- 0.00019 mM for N-[4-(4-[[6-(propan-2-yloxy)pyridin-3-yl]oxy]phenyl)butan-2-yl]cyclopropanecarboxamide (isoform ACC2, in 50 mM Tris-acetate, at 37°C, pH not specified in the publication); Homo sapiens [Keil 2010]
- 0.000193 mM for N-(1-[3-[(2S)-4-(4-ethoxy-2-methylphenyl)-2-methylpiperazin-1-yl]-1,2,4-oxadiazol-5-yl]cyclobutyl)acetamide (pH and temperature not specified in the publication); Homo sapiens [Bourbeau 2013]
- 0.0002 mM for 1-(3-[[4-(1',3'-dioxotetrahydro-1H-spiro[piperidine-3,2'-pyrazolo[1,2-a]pyridazin]-1-yl)piperidin-1-yl]carbonyl]-1-benzothiophen-2-yl)-3-methylurea (pH and temperature not specified in the publication); Homo sapiens [Kamata 2012b]
- 0.0002 mM for N-[(2S)-4-(4-[[5-(propan-2-yloxy)pyridin-2-yl]oxy]phenyl)butan-2-yl]acetamide (isoform ACC2, in 50 mM Tris-acetate, at 37°C, pH not specified in the publication); Homo sapiens [Keil 2010]
- 0.0002 mM for N-[(2S)-4-(4-[[6-(propan-2-yloxy)pyridin-3-yl]oxy]phenyl)butan-2-yl]acetamide (isoform ACC2, in 50 mM Tris-acetate, at 37°C, pH not specified in the publication); Homo sapiens [Keil 2010]
- 0.0002 mM for N-[4-(4-[[5-(propan-2-yloxy)pyridin-2-yl]oxy]phenyl)butan-2-yl]acetamide (isoform ACC2, in 50 mM Tris-acetate, at 37°C, pH not specified in the publication); Homo sapiens [Keil 2010]
- 0.000202 mM for N-(1-[4'-(4-propoxyphenoxy)biphenyl-4-yl]ethyl)propanamide (ACC2); Homo sapiens [Haque 2009]
- 0.000207 mM for 1-ethyl-3-(3-[[4-(1-pentanoylpiperidin-4-yl)piperazin-1-yl]carbonyl]-1-benzothiophen-2-yl)urea (in 60.6 mM Tris acetate, pH 7.5, 0.00132 mM beta-mercaptoethanol, 5 mM magnesium acetate, 8 mM magnesium sulfate, 10 mM sodium citrate and 1 mg/ml bovine serum albumin, at 37°C); Homo sapiens [Chonan 2011]
- 0.000208 mM for 7-morpholin-4-yl-1'-(10H-phenoxazin-10-ylcarbonyl)-1H-spiro[naphthalene-2,4'-piperidin]-4(3H)-one; Mus musculus [Shinde 2008]
- 0.00021 mM for N-(1-methyl-3-[2-[3-(tetrahydrofuran-3-yloxy)phenoxy]-1,3-thiazol-5-yl]prop-2-yn-1-yl)acetamide (isozyme ACC2); Homo sapiens [Clark 2006]
- 0.00021 mM for N-[4-(4-[[5-(benzyloxy)pyridin-2-yl]oxy]phenyl)butan-2-yl]acetamide (isoform ACC2, in 50 mM Tris-acetate, at 37°C, pH not specified in the publication); Homo sapiens [Keil 2010]
- 0.00021 mM for tert-butyl [[trans-4-([[(2-phenylquinolin-4-yl)carbonyl]-amino]methyl)cyclohexyl]methyl]carbamate (isoform ACC2, in 50 mM HEPES (pH 7.5), at 37°C); Homo sapiens [Bengtsson 2011]
- 0.00021 mM for tert-butyl [[trans-4-([[(2-pyridin-4-ylquinolin-4-yl)carbonyl]amino]methyl)-cyclohexyl]methyl]carbamate (isoform ACC2, in 50 mM HEPES (pH 7.5), at 37°C); Homo sapiens [Bengtsson 2011]
- 0.00021 mM for tralkoxydim (wild type enzyme); Lolium rigidum [Yu 2007]
- 0.000214 mM for 2-methyl-N-(1-[4'-(4-propoxyphenoxy)biphenyl-4-yl]ethyl)propanamide (ACC2); Homo sapiens [Haque 2009]
- 0.000216 mM for 3,4-dihydroxycyclohexa-2,5-diene-1-carboxylic acid (ACC1); Rattus norvegicus [Corbett 2010]
- 0.00022 mM for N-(3,5-dimethyl-4-oxocyclohexa-2,5-dien-1-yl)acetamide (ACC1); Rattus norvegicus [Corbett 2010]
- 0.000227 mM for (2S)-1-[5-(1,1-difluoroethyl)-1,2,4-oxadiazol-3-yl]-4-(4-ethoxy-2-methylphenyl)-2-methylpiperazine (pH and temperature not specified in the publication); Homo sapiens [Bourbeau 2013]
- 0.00023 mM for 1-(3-[[4-(1',3'-dioxotetrahydro-1H-spiro[piperidine-3,2'-pyrazolo[1,2-a]pyridazin]-1-yl)piperidin-1-yl]carbonyl]-1-benzothiophen-2-yl)-3-ethylurea (pH and temperature not specified in the publication); Homo sapiens [Kamata 2012b]
- 0.00023 mM for 1-ethyl-3-(3-[[4-(2-ethyl-1,3-dioxo-2,7-diazaspiro[4.5]dec-7-yl)piperidin-1-yl]carbonyl]-1-benzothiophen-2-yl)urea (pH and temperature not specified in the publication); Homo sapiens [Kamata 2012a]
- 0.00023 mM for tert-butyl [(trans-4-[[([2-[4-(2-hydroxyethyl)piperidin-1-yl]quinolin-4-yl]carbonyl)amino]methyl]cyclohexyl)methyl]carbamate (isoform ACC2, in 50 mM HEPES (pH 7.5), at 37°C); Homo sapiens [Bengtsson 2011]
- 0.000231 mM for (2S)-2-ethyl-1-(5-ethyl-1,2,4-oxadiazol-3-yl)-4-(2-methyl-4-propoxyphenyl)piperazine (pH and temperature not specified in the publication); Homo sapiens [Bourbeau 2013]
- 0.000236 mM for 6-(2-oxopyrrolidin-1-yl)-1'-(10H-phenoxazin-10-ylcarbonyl)-1H-spiro[naphthalene-2,4'-piperidin]-4(3H)-one; Mus musculus [Shinde 2008]
- 0.000239 mM for anthracen-9-yl(4-[1-(morpholin-4-ylcarbonyl)piperidin-4-yl]piperazin-1-yl)methanone (ACC1/2); Homo sapiens [Chonan 2009]
- 0.00024 mM for Clethodim (wild type enzyme); Lolium rigidum [Yu 2007]
- 0.00024 mM for tert-butyl [(trans-4-[[([2-[3-(aminomethyl)phenyl]-quinolin-4-yl]carbonyl)amino]methyl]cyclohexyl)methyl]carbamate (isoform ACC1, in 50 mM HEPES (pH 7.5), at 37°C); Homo sapiens [Bengtsson 2011]
- 0.00024 mM for tert-butyl [[trans-4-([[(2-[1-[2-(dimethylamino)ethyl]-1H-pyrazol-4-yl]quinolin-4-yl)carbonyl]amino]methyl)cyclohexyl]methyl]carbamate (isoform ACC2, in 50 mM HEPES (pH 7.5), at 37°C); Homo sapiens [Bengtsson 2011]
- 0.000242 mM for 1-(3-[[4-(1-butanoylpiperidin-4-yl)piperazin-1-yl]-carbonyl]-1-benzothiophen-2-yl)-3-ethylurea (in 60.6 mM Tris acetate, pH 7.5, 0.00132 mM beta-mercaptoethanol, 5 mM magnesium acetate, 8 mM magnesium sulfate, 10 mM sodium citrate and 1 mg/ml bovine serum albumin, at 37°C); Homo sapiens [Chonan 2011]
- 0.000244 mM for (2S)-4-(2-chloro-4-propoxyphenyl)-1-(5-ethyl-1,2,4-oxadiazol-3-yl)-2-methylpiperazine (pH and temperature not specified in the publication); Homo sapiens [Bourbeau 2013]
- 0.000244 mM for cyclohexyl(4-(4-[(2,6-diphenylpyridin-4-yl)carbonyl]piperazin-1-yl)piperidin-1-yl)methanone (ACC1/2); Homo sapiens [Chonan 2009]
- 0.000246 mM for (2S)-1-(5-ethyl-1,2,4-oxadiazol-3-yl)-2-methyl-4-[4-propoxy-2-(trifluoromethyl)phenyl]piperazine (pH and temperature not specified in the publication); Homo sapiens [Bourbeau 2013]
- 0.000248 mM for (2,6-diphenylpyridin-4-yl)(4-[1-((1-[(methylsulfonyl)carbonyl]piperidin-4-yl)carbonyl)piperidin-4-yl]piperazin-1-yl)methanone (ACC1/2); Homo sapiens [Chonan 2009]
- 0.000249 mM for 1-[(3,7-dimethyl-1H-indazol-5-yl)carbonyl]spiro[piperidine-4,2'-pyrano[3,2-b]pyridin]-4'(3'H)-one (ACC1); Rattus norvegicus [Corbett 2010]
- 0.00025 mM for methyl [4-(4-[[6-(propan-2-yloxy)pyridin-3-yl]oxy]phenyl)butan-2-yl]carbamate (isoform ACC2, in 50 mM Tris-acetate, at 37°C, pH not specified in the publication); Homo sapiens [Keil 2010]
- 0.000258 mM for (2S)-4-(5-ethoxy-3-methylpyridin-2-yl)-1-(5-ethyl-1,2,4-oxadiazol-3-yl)-2-methylpiperazine (pH and temperature not specified in the publication); Homo sapiens [Bourbeau 2013]
- 0.000259 mM for N-([3-[(2S)-4-(4-ethoxy-2-methylphenyl)-2-methylpiperazin-1-yl]-1,2,4-oxadiazol-5-yl]methyl)acetamide (pH and temperature not specified in the publication); Homo sapiens [Bourbeau 2013]
- 0.00026 mM for N-(3-[2-[2-vinyl-4-(2-methylpropoxy)phenoxy]-1,3-thiazol-5-yl]-1-methylprop-2-yn-1-yl)acetamide (isozyme ACC2); Homo sapiens [Clark 2007]
- 0.000268 mM for N-[1-(4'-(4-[(5,6,7,8-tetrahydroxynaphthalen-2-yl)oxy]phenoxy)biphenyl-4-yl)ethyl]acetamide (ACC2); Homo sapiens [Haque 2009]
- 0.00027 mM for N-(3-[5-[3-(2-cyclopentylethoxy)phenyl]-1,3-dioxan-2-yl]propyl)acetamide (isoform ACC2, in 50 mM Tris-acetate, at 37°C, pH not specified in the publication); Homo sapiens [Keil 2010]
- 0.000273 mM for (2S)-1-(5-ethyl-1,2,4-oxadiazol-3-yl)-2-methyl-4-[2-methyl-4-(propan-2-yloxy)phenyl]piperazine (pH and temperature not specified in the publication); Homo sapiens [Bourbeau 2013]
- 0.00028 mM for 1-ethyl-3-(3-[[4-(3-ethyl-2,4-dioxo-1,3,7-triazaspiro[4.5]dec-7-yl)piperidin-1-yl]carbonyl]-1-benzothiophen-2-yl)urea (pH and temperature not specified in the publication); Homo sapiens [Kamata 2012a]
- 0.00028 mM for anthracen-9-yl[(3R)-3-(morpholin-4-ylcarbonyl)-1,4'-bipiperidin-1'-yl]methanone (isoform ACC2, in 50 mM Tris-acetate, at 37°C, pH not specified in the publication); Homo sapiens [Keil 2010]
- 0.000288 mM for (E)-3-biphenyl-4-yl-N-[(S)-2-[(S)-2-methyl-1-((3R,4S)-4-methyl-2,5-dioxo-pyrrolidine-3-carbonyl)-propylcarbamoyl]-1-phenyl-ethyl]-acrylamide (, for IC50 for the wild-type enzyme in crude extract 288 nM); Escherichia coli [Freiberg 2004]
- 0.00029 mM for (1-benzoylpiperidin-4-yl)(4-(4-[(2,6-diphenylpyridin-4-yl)carbonyl]piperazin-1-yl)piperidin-1-yl)methanone (ACC1/2); Homo sapiens [Chonan 2009]
- 0.00029 mM for 1-(3-[[4-(3-ethyl-2,4-dioxo-1-oxa-3,7-diazaspiro[4.5]dec-7-yl)piperidin-1-yl]carbonyl]-1-benzothiophen-2-yl)urea (pH and temperature not specified in the publication); Homo sapiens [Kamata 2012a]
- 0.00029 mM for N-(1-methyl-3-[2-[4-(1,3-thiazolidin-2-yloxy)phenoxy]-1,3-thiazol-5-yl]prop-2-yn-1-yl)acetamide (isozyme ACC2); Homo sapiens [Clark 2006]
- 0.000296 mM for N-(1-[4'-(4-propoxyphenoxy)biphenyl-4-yl]ethyl)cyclopropanecarboxamide (ACC1); Homo sapiens [Haque 2009]
- 0.0003 mM for 1-(3-[[4-(3-ethyl-2-methyl-4-oxo-1,3,7-triazaspiro[4.5]dec-1-en-7-yl)piperidin-1-yl]carbonyl]-1-benzothiophen-2-yl)urea (pH and temperature not specified in the publication); Homo sapiens [Kamata 2012a]
- 0.000303 mM for 1'-[(7-methyl-1H-indazol-5-yl)carbonyl]-4-oxo-3,4-dihydrospiro[chromene-2,4'-piperidine]-6-carboxylic acid (ACC1); Rattus norvegicus [Corbett 2010]
- 0.000305 mM for andrimid (i.e. (2E,4E,6E)-octa-2,4,6-trienoic acid [(S)-2-[(S)-2-methyl-1-((3R,4S)-4-methyl-2,5-dioxo-pyrrolidine-3-carbonyl)-propylcarbamoyl]-1-phenyl-ethyl]-amide, IC50 for the purified recombinant subunits AccA and AccD is 305 nM); Staphylococcus aureus [Freiberg 2004]
- 0.000325 mM for anthracen-9-yl(4-[(2-methylquinolin-6-yl)methyl]piperidin-1-yl)methanone (ACC1); Rattus norvegicus [Corbett 2010]
- 0.00033 mM for 1-(3-[[4-(1',3'-dioxodihydro-1H,5'H-spiro[piperidine-3,2'-pyrazolo[1,2-a]pyrazol]-1-yl)piperidin-1-yl]carbonyl]-1-benzothiophen-2-yl)-3-ethylurea (pH and temperature not specified in the publication); Homo sapiens [Kamata 2012b]
- 0.00033 mM for tert-butyl [(trans-4-{[({2-[4-(aminomethyl)phenyl]quinolin-4-yl}carbonyl)amino]methyl}cyclohexyl)methyl]carbamate (isoform ACC2, in 50 mM HEPES (pH 7.5), at 37°C); Homo sapiens [Bengtsson 2011]
- 0.000335 mM for (2S)-1-(5-ethyl-1,2,4-oxadiazol-3-yl)-4-(2-methyl-4-propoxyphenyl)-2-(propan-2-yl)piperazine (pH and temperature not specified in the publication); Homo sapiens [Bourbeau 2013]
- 0.00034 mM for N-[3-[2-(4-[[(ethylamino)oxy]methoxy]phenoxy)-1,3-thiazol-5-yl]-1-methylprop-2-yn-1-yl]acetamide (isozyme ACC2); Homo sapiens [Clark 2006]
- 0.000348 mM for N-(2-[3-[(2S)-4-(4-ethoxy-2-methylphenyl)-2-methylpiperazin-1-yl]-1,2,4-oxadiazol-5-yl]propan-2-yl)acetamide (pH and temperature not specified in the publication); Homo sapiens [Bourbeau 2013]
- 0.00035 mM for 1-(3-[[4-(2-ethyl-1,3-dioxo-2,7-diazaspiro[4.5]dec-7-yl)piperidin-1-yl]carbonyl]-1-benzothiophen-2-yl)urea (pH and temperature not specified in the publication); Homo sapiens [Kamata 2012a]
- 0.00035 mM for 1-ethyl-3-(3-[[4-(2-ethyl-1-oxo-2,7-diazaspiro[4.5]dec-7-yl)piperidin-1-yl]carbonyl]-1-benzothiophen-2-yl)urea (pH and temperature not specified in the publication); Homo sapiens [Kamata 2012a]
- 0.00035 mM for N-(1-methyl-3-[2-[4-([[(1-methylethyl)amino]oxy]methyl)phenoxy]-1,3-thiazol-5-yl]prop-2-yn-1-yl)acetamide (isozyme ACC2); Homo sapiens [Clark 2006]
- 0.000355 mM for (2S)-1-[5-(1,1-difluoroethyl)-1,2,4-oxadiazol-3-yl]-4-(5-ethoxy-3-methylpyridin-2-yl)-2-methylpiperazine (pH and temperature not specified in the publication); Homo sapiens [Bourbeau 2013]
- 0.00036 mM for 1-(3-[[4-(1',3'-dioxotetrahydro-1H-spiro[piperidine-3,2'-pyrazolo[1,2-a]pyridazin]-1-yl)piperidin-1-yl]carbonyl]-1-benzothiophen-2-yl)-3-methylurea (pH and temperature not specified in the publication); Homo sapiens [Kamata 2012b]
- 0.00036 mM for 1-ethyl-3-(3-[[4-(3-ethyl-1-methyl-2,4-dioxo-1,3,7-triazaspiro[4.5]dec-7-yl)piperidin-1-yl]carbonyl]-1-benzothiophen-2-yl)urea (pH and temperature not specified in the publication); Homo sapiens [Kamata 2012a]
- 0.00036 mM for N-[(2S)-4-(4-[[6-(propan-2-yloxy)pyridin-3-yl]oxy]phenyl)butan-2-yl]cyclopropanecarboxamide (isoform ACC1, in 50 mM Tris-acetate, at 37°C, pH not specified in the publication); Homo sapiens [Keil 2010]
- 0.000366 mM for 6'-methyl-1-[(7-methyl-1H-indazol-5-yl)carbonyl]spiro[piperidine-4,2'-pyrano[3,2-b]pyridin]-4'(3'H)-one (ACC1); Rattus norvegicus [Corbett 2010]
- 0.00037 mM for N-(1-methyl-3-[2-[4-(tetrahydrofuran-3-yloxy)phenoxy]-1,3-thiazol-5-yl]prop-2-yn-1-yl)acetamide (isozyme ACC2); Homo sapiens [Clark 2006]
- 0.000373 mM for N-(1-[4'-(3-methoxyphenoxy)biphenyl-4-yl]ethyl)acetamide (ACC2); Homo sapiens [Haque 2009]
- 0.00038 mM for N-(1-methyl-3-[2-[3-([[(1-methylethyl)amino]oxy]methyl)phenoxy]-1,3-thiazol-5-yl]prop-2-yn-1-yl)acetamide (isozyme ACC2); Homo sapiens [Clark 2006]
- 0.00038 mM for N-[(2S)-4-[2-[4-(propan-2-yloxy)phenoxy]-1,3-thiazol-5-yl]but-3-yn-2-yl]acetamide (isoform ACC2, in 50 mM Tris-acetate, at 37°C, pH not specified in the publication); Homo sapiens [Keil 2010]
- 0.000386 mM for N-[(1S)-1-[3-[(2S)-4-(4-ethoxy-2-methylphenyl)-2-methylpiperazin-1-yl]-1,2,4-oxadiazol-5-yl]ethyl]acetamide (pH and temperature not specified in the publication); Homo sapiens [Bourbeau 2013]
- 0.000391 mM for 1-(5-ethyl-1,2,4-oxadiazol-3-yl)-4-(2-methyl-4-propoxyphenyl)piperazine (pH and temperature not specified in the publication); Homo sapiens [Bourbeau 2013]
- 0.0004 mM for 1'-(1H-indazol-7-ylcarbonyl)-6,7-dimethylspiro[chromene-2,4'-piperidin]-4(3H)-one (ACC2); Homo sapiens [Corbett 2010]
- 0.0004 mM for N-(3-[trans-5-[4-(benzyloxy)phenoxy]-1,3-dioxan-2-yl]propyl)acetamide (isoform ACC2, in 50 mM Tris-acetate, at 37°C, pH not specified in the publication); Homo sapiens [Keil 2010]
- 0.0004 mM for N-[(2S)-4-(4-[[6-(propan-2-yloxy)pyridin-3-yl]oxy]phenyl)butan-2-yl]acetamide (isoform ACC2, in 50 mM Tris-acetate, at 37°C, pH not specified in the publication); Homo sapiens [Keil 2010]
- 0.00041 mM for 1-(3-[[4-(2,3-diethyl-4-oxo-1,3,7-triazaspiro[4.5]dec-1-en-7-yl)piperidin-1-yl]carbonyl]-1-benzothiophen-2-yl)urea (pH and temperature not specified in the publication); Homo sapiens [Kamata 2012a]
- 0.000411 mM for propan-2-yl 4-[(4-(4-[(2,6-diphenylpyridin-4-yl)carbonyl]piperazin-1-yl)piperidin-1-yl)carbonyl]piperidine-1-carboxylate (ACC1/2); Homo sapiens [Chonan 2009]
- 0.000434 mM for (2,6-diphenylpyridin-4-yl)(4-[1-(piperidin-1-ylcarbonyl)piperidin-4-yl]piperazin-1-yl)methanone (ACC1/2); Homo sapiens [Chonan 2009]
- 0.00047 mM for N-[3-[2-(4-methoxyphenoxy)-1,3-thiazol-5-yl]-1-methylprop-2-yn-1-yl]acetamide (isozyme ACC2); Homo sapiens [Clark 2006]
- 0.000486 mM for (2S)-1-(5-ethyl-1,2,4-oxadiazol-3-yl)-4-(4-methoxy-2-methylphenyl)-2-methylpiperazine (pH and temperature not specified in the publication); Homo sapiens [Bourbeau 2013]
- 0.000492 mM for 1-(5-ethyl-1,2,4-oxadiazol-3-yl)-4-(2-methyl-4-propoxyphenyl)-2-(trifluoromethyl)piperazine (pH and temperature not specified in the publication); Homo sapiens [Bourbeau 2013]
- 0.000505 mM for (2E)-3-(3,4-dioxocyclohexa-1,5-dien-1-yl)prop-2-enoic acid (ACC2); Homo sapiens [Corbett 2010]
- 0.00051 mM for 1-ethyl-3-(3-[[4-(2-methyl-1-oxo-2,7-diazaspiro[4.5]dec-7-yl)piperidin-1-yl]carbonyl]-1-benzothiophen-2-yl)urea (pH and temperature not specified in the publication); Homo sapiens [Kamata 2012a]
- 0.00054 mM for (E)-3-biphenyl-4-yl-N-[(S)-2-[(S)-2-methyl-1-((3R,4S)-4-methyl-2,5-dioxo-pyrrolidine-3-carbonyl)-propylcarbamoyl]-1-phenyl-ethyl]-acrylamide (IC50 for the purified recombinant subunits AccA and AccD is 540 nM); Staphylococcus aureus [Freiberg 2004]
- 0.00055 mM for N-(1-[4'-(4-propoxyphenoxy)biphenyl-4-yl]ethyl)cyclopropanecarboxamide (ACC2); Homo sapiens [Haque 2009]
- 0.00055 mM for N-(3-[2-[2-formyl-4-(2-methylpropoxy)phenoxy]-1,3-thiazol-5-yl]-1-methylprop-2-yn-1-yl)acetamide (isozyme ACC2); Homo sapiens [Clark 2007]
- 0.00055 mM for N-[1-methyl-3-(2-[4-[(1-methylethyl)sulfanyl]phenoxy]-1,3-thiazol-5-yl)prop-2-yn-1-yl]acetamide (isozyme ACC2); Homo sapiens [Clark 2006]
- 0.000562 mM for 1'-(1H-indazol-7-ylcarbonyl)-6-methoxyspiro[chromene-2,4'-piperidin]-4(3H)-one (ACC1); Rattus norvegicus [Corbett 2010]
- 0.00057 mM for N-[3-[2-[2-[(E)-(hydroxyimino)methyl]-4-(2-methylpropoxy)phenoxy]-1,3-thiazol-5-yl]-1-methylprop-2-yn-1-yl]acetamide (isozyme ACC2); Homo sapiens [Clark 2007]
- 0.00057 mM for tert-butyl [(trans-4-[([[2-(1H-pyrazol-4-yl)quinolin-4-yl]-carbonyl]amino)methyl]cyclohexyl)methyl]carbamate (isoform ACC2, in 50 mM HEPES (pH 7.5), at 37°C); Homo sapiens [Bengtsson 2011]
- 0.00059 mM for anthracen-9-yl[(3R)-3-(morpholin-4-ylcarbonyl)-1,4'-bipiperidin-1'-yl]methanone (isoform ACC1, in 50 mM Tris-acetate, at 37°C, pH not specified in the publication); Homo sapiens [Keil 2010]
- 0.000597 mM for 1-ethyl-3-(3-[[4-(1-propanoylpiperidin-4-yl)piperazin-1-yl]carbonyl]-1-benzothiophen-2-yl)urea (in 60.6 mM Tris acetate, pH 7.5, 0.00132 mM beta-mercaptoethanol, 5 mM magnesium acetate, 8 mM magnesium sulfate, 10 mM sodium citrate and 1 mg/ml bovine serum albumin, at 37°C); Homo sapiens [Chonan 2011]
- 0.0006 mM for N-[(2S)-1-(4-[[6-(propan-2-yloxy)pyridin-3-yl]oxy]phenoxy)propan-2-yl]acetamide (isoform ACC2, in 50 mM Tris-acetate, at 37°C, pH not specified in the publication); Homo sapiens [Keil 2010]
- 0.000609 mM for N-(1-[4'-(3-propoxyphenoxy)biphenyl-4-yl]ethyl)-1H-pyrazole-4-carboxamide (ACC2); Homo sapiens [Haque 2009]
- 0.00062 mM for N-[4-(4-[[6-(propan-2-yloxy)pyridin-3-yl]oxy]phenyl)butan-2-yl]cyclopropanecarboxamide (isoform ACC1, in 50 mM Tris-acetate, at 37°C, pH not specified in the publication); Homo sapiens [Keil 2010]
- 0.00063 mM for N-(3-[5-[6-(cyclopentyloxy)naphthalen-1-yl]-1,3-dioxan-2-yl]propyl)acetamide (isoform ACC2, in 50 mM Tris-acetate, at 37°C, pH not specified in the publication); Homo sapiens [Keil 2010]
- 0.00063 mM for tert-butyl [[trans-4-([[(2-[3-[2-(dimethylamino)ethoxy]-azetidin-1-yl]-quinolin-4-yl)carbonyl]amino]methyl)cyclohexyl]methyl]carbamate (isoform ACC2, in 50 mM HEPES (pH 7.5), at 37°C); Homo sapiens [Bengtsson 2011]
- 0.000634 mM for 1'-(1H-indazol-7-ylcarbonyl)-6-methylspiro[chromene-2,4'-piperidin]-4(3H)-one (ACC1); Rattus norvegicus [Corbett 2010]
- 0.000641 mM for 1'-(1H-indazol-7-ylcarbonyl)-6-methylspiro[chromene-2,4'-piperidin]-4(3H)-one (ACC2); Homo sapiens [Corbett 2010]
- 0.00065 mM for 1-ethyl-3-(3-[[4-(1-oxo-2,7-diazaspiro[4.5]dec-7-yl)piperidin-1-yl]carbonyl]-1-benzothiophen-2-yl)urea (pH and temperature not specified in the publication); Homo sapiens [Kamata 2012a]
- 0.000663 mM for (2E)-3-(3,4-dihydroxyphenyl)prop-2-enoic acid (ACC1); Rattus norvegicus [Corbett 2010]
- 0.00067 mM for N-[4-(4-[[6-(propan-2-yloxy)pyridin-3-yl]oxy]phenyl)butan-2-yl]formamide (isoform ACC2, in 50 mM Tris-acetate, at 37°C, pH not specified in the publication); Homo sapiens [Keil 2010]
- 0.00068 mM for tetrahydro-2H-pyran-4-yl [[trans-4-([[(2-[4-[2-(di-methylamino)ethyl]piperidin-1-yl]quinolin-4-yl)carbonyl]-amino]methyl)cyclohexyl]methyl]carbamate (isoform ACC2, in 50 mM HEPES (pH 7.5), at 37°C); Homo sapiens [Bengtsson 2011]
- 0.000688 mM for (2S)-4-(2-chloro-4-propoxyphenyl)-1-(5-ethyl-1,2,4-oxadiazol-3-yl)-2-methylpiperazine (pH and temperature not specified in the publication); Homo sapiens [Bourbeau 2013]
- 0.00069 mM for tert-butyl [(trans-4-[[([2-[4-(aminomethyl)piperidin-1-yl]quinolin-4-yl]carbonyl)amino]methyl]cyclohexyl)methyl]carbamate (isoform ACC2, in 50 mM HEPES (pH 7.5), at 37°C); Homo sapiens [Bengtsson 2011]
- 0.00069 mM for tert-butyl [[trans-4-([[(2-phenylquinolin-4-yl)sulfonothioyl]amino]methyl)cyclohexyl]methyl]carbamate (isoform ACC2, in 50 mM HEPES (pH 7.5), at 37°C); Homo sapiens [Bengtsson 2011]
- 0.000693 mM for [4-(1-benzoylpiperidin-4-yl)piperazin-1-yl](2,6-diphenylpyridin-4-yl)methanone (ACC1/2); Homo sapiens [Chonan 2009]
- 0.0007 mM for N-(3-[5-[3-(cyclobutylmethoxy)phenyl]-1,3-dioxan-2-yl]propyl)acetamide (isoform ACC2, in 50 mM Tris-acetate, at 37°C, pH not specified in the publication); Homo sapiens [Keil 2010]
- 0.0007 mM for N-[(2S)-4-(4-[[6-(propan-2-yloxy)pyridin-3-yl]oxy]phenyl)butan-2-yl]cyclopropanecarboxamide (isoform ACC2, in 50 mM Tris-acetate, at 37°C, pH not specified in the publication); Homo sapiens [Keil 2010]
- 0.0007 mM for N-[4-(4-[[2-(propan-2-yloxy)pyrimidin-5-yl]oxy]phenyl)butan-2-yl]acetamide (isoform ACC2, in 50 mM Tris-acetate, at 37°C, pH not specified in the publication); Homo sapiens [Keil 2010]
- 0.0007 mM for N-[4-(4-[[6-(benzyloxy)pyridin-3-yl]oxy]phenyl)butan-2-yl]acetamide (isoform ACC1, in 50 mM Tris-acetate, at 37°C, pH not specified in the publication); Homo sapiens [Keil 2010]
- 0.000718 mM for 2-methoxy-N-(1-[4'-(4-propoxyphenoxy)biphenyl-4-yl]ethyl)acetamide (ACC2); Homo sapiens [Haque 2009]
- 0.000724 mM for N-[(1R)-1-[3-[(2S)-4-(4-ethoxy-2-methylphenyl)-2-methylpiperazin-1-yl]-1,2,4-oxadiazol-5-yl]ethyl]acetamide (pH and temperature not specified in the publication); Homo sapiens [Bourbeau 2013]
- 0.00073 mM for tert-butyl [(trans-4-[[([2-[4-(2-hydroxyethyl)piperazin-1-yl]quinolin-4-yl]carbonyl)amino]methyl]cyclohexyl)methyl]carbamate (isoform ACC2, in 50 mM HEPES (pH 7.5), at 37°C); Homo sapiens [Bengtsson 2011]
- 0.00075 mM for 4-(4-[[(trans-4-[[(tert-butoxycarbonyl)amino]methyl]-cyclohexyl)methyl]carbamoyl]quinolin-2-yl)benzoic acid (isoform ACC2, in 50 mM HEPES (pH 7.5), at 37°C); Homo sapiens [Bengtsson 2011]
- 0.00075 mM for N-[4-(4-[[5-(benzyloxy)pyridin-2-yl]oxy]phenyl)butan-2-yl]acetamide (isoform ACC1, in 50 mM Tris-acetate, at 37°C, pH not specified in the publication); Homo sapiens [Keil 2010]
- 0.000753 mM for 2-methoxy-N-(1-[4'-(4-propoxyphenoxy)biphenyl-4-yl]ethyl)acetamide (ACC1); Homo sapiens [Haque 2009]
- 0.000766 mM for 1-[(3-methyl-1H-indazol-5-yl)carbonyl]spiro[piperidine-4,2'-pyrano[3,2-b]pyridin]-4'(3'H)-one (ACC1); Rattus norvegicus [Corbett 2010]
- 0.00078 mM for tert-butyl [(trans-4-((6-phenyl-1H-pyrrolo[2,3-b]-pyridine-4-carboxamido)methyl)cyclohexyl]methyl)carbamate (isoform ACC2, in 50 mM HEPES (pH 7.5), at 37°C); Homo sapiens [Bengtsson 2011]
- 0.00078 mM for tert-butyl [(trans-4-[[([2-[4-(2-aminoethyl)piperidin-1-yl]quinolin-4-yl]carbonyl)amino]methyl]cyclohexyl)methyl]carbamate (isoform ACC1, in 50 mM HEPES (pH 7.5), at 37°C); Homo sapiens [Bengtsson 2011]
- 0.000789 mM for (2S)-1-(5-ethyl-1,2,4-oxadiazol-3-yl)-2-methyl-4-(2-methyl-4-phenoxyphenyl)piperazine (pH and temperature not specified in the publication); Homo sapiens [Bourbeau 2013]
- 0.0008 mM for N-[(2S)-4-(4-[[6-(propan-2-yloxy)pyridin-3-yl]oxy]phenyl)butan-2-yl]cyclopropanecarboxamide (isoform ACC1, in 50 mM Tris-acetate, at 37°C, pH not specified in the publication); Homo sapiens [Keil 2010]
- 0.00081 mM for N-(1-methyl-3-[2-[4-(2-methylpropyl)phenoxy]-1,3-thiazol-5-yl]prop-2-yn-1-yl)acetamide (isozyme ACC2); Homo sapiens [Clark 2006]
- 0.000811 mM for N-(2-[3-[(2S)-4-(4-ethoxy-2-methylphenyl)-2-methylpiperazin-1-yl]-1,2,4-oxadiazol-5-yl]propan-2-yl)acetamide (pH and temperature not specified in the publication); Homo sapiens [Bourbeau 2013]
- 0.000841 mM for 5-ethyl-3-(4'-propoxybiphenyl-4-yl)-1,2,4-oxadiazole (pH and temperature not specified in the publication); Homo sapiens [Bourbeau 2013]
- 0.000842 mM for (2-[(1E,3Z)-hexa-1,3,5-trien-1-yl]quinolin-4-yl)(4-[(2-methylquinolin-6-yl)methyl]piperidin-1-yl)methanone (ACC1); Rattus norvegicus [Corbett 2010]
- 0.00085 mM for 1'-(1H-indazol-7-ylcarbonyl)-7-methylspiro[chromene-2,4'-piperidin]-4(3H)-one (ACC1); Rattus norvegicus [Corbett 2010]
- 0.00085 mM for N-[3-[2-(3-methoxyphenoxy)-1,3-thiazol-5-yl]-1-methylprop-2-yn-1-yl]acetamide (isozyme ACC2); Homo sapiens [Clark 2006]
- 0.000869 mM for (2,6-diphenylpyridin-4-yl)(4-[1-(morpholin-4-ylcarbonyl)piperidin-4-yl]piperazin-1-yl)methanone (ACC1/2); Homo sapiens [Chonan 2009]
- 0.0009 mM for 5-hydroxy-2,6,6-trimethyl-4-2-[4-(4-trifluoromethyl-phenoxy)-phenoxy]-propionyl-6H-[1,2]oxazin-3-one (IC50 is 0.0009 mM for the herbicide-sensitive biotype and 0.008 mM for the herbicide-resistant biotype); Setaria viridis [Shukla 2004]
- 0.00091 mM for anthracen-9-yl[(3R)-3-(morpholin-4-ylcarbonyl)-1,4'-bipiperidin-1'-yl]methanone (isoform ACC1, in 50 mM Tris-acetate, at 37°C, pH not specified in the publication); Homo sapiens [Keil 2010]
- 0.00092 mM for N-[(2S)-4-(4-[[5-(benzyloxy)pyridin-2-yl]oxy]phenyl)butan-2-yl]acetamide (isoform ACC1, in 50 mM Tris-acetate, at 37°C, pH not specified in the publication); Homo sapiens [Keil 2010]
- 0.000945 mM for N-(1-[4'-(4-benzylphenoxy)biphenyl-4-yl]ethyl)acetamide (ACC2); Homo sapiens [Haque 2009]
- 0.000975 mM for 6'-(1-methyl-1H-pyrazol-4-yl)-1-([2-(1-methyl-1H-pyrazol-3-yl)-1H-benzimidazol-6-yl]carbonyl)spiro[piperidine-4,2'-pyrano[2,3-c]pyridin]-4'(3'H)-one (ACC1); Rattus norvegicus [Corbett 2010]
- 0.001 mM for (2E)-3-(3,4-dihydroxyphenyl)prop-2-enoic acid (above, ACC2); Homo sapiens [Corbett 2010]
- 0.001 mM for 1'-(1H-indazol-7-ylcarbonyl)-5-methoxyspiro[chromene-2,4'-piperidin]-4(3H)-one (above, ACC2); Homo sapiens [Corbett 2010]
- 0.001 mM for 1'-(1H-indazol-7-ylcarbonyl)-6,8-dimethylspiro[chromene-2,4'-piperidin]-4(3H)-one (above, ACC2); Homo sapiens [Corbett 2010]
- 0.001 mM for 2,2-dimethylpropyl [[trans-4-([[(2-[4-[2-(dimethylamino)ethyl]piperidin-1-yl]quinolin-4-yl)-carbonyl]amino]methyl)cyclohexyl]methyl]carbamate (isoform ACC1, in 50 mM HEPES (pH 7.5), at 37°C); Homo sapiens [Bengtsson 2011]
- 0.001 mM for N-(3-[2-[2-(hydroxymethyl)-4-(2-methylpropoxy)phenoxy]-1,3-thiazol-5-yl]-1-methylprop-2-yn-1-yl)acetamide (isozyme ACC2); Homo sapiens [Clark 2007]
- 0.001 mM for tert-butyl ([trans-4-[([[2-(4-[2-[(2-methoxyethyl)-amino]ethyl]piperidin-1-yl)quinolin-4-yl]carbonyl]amino)methyl]cyclohexyl]methyl)carbamate (isoform ACC1, in 50 mM HEPES (pH 7.5), at 37°C); Homo sapiens [Bengtsson 2011]
- 0.001 mM for tert-butyl [[cis-4-([[(2-phenylquinolin-4-yl)carbonyl]-amino]methyl)cyclohexyl]methyl]carbamate (isoform ACC2, in 50 mM HEPES (pH 7.5), at 37°C); Homo sapiens [Bengtsson 2011]
- 0.00102 mM for N-(1-[4'-(3-ethoxyphenoxy)biphenyl-4-yl]ethyl)acetamide (ACC2); Homo sapiens [Haque 2009]
- 0.001028 mM for (2R)-1-(5-ethyl-1,2,4-oxadiazol-3-yl)-2-methyl-4-(2-methyl-4-propoxyphenyl)piperazine (pH and temperature not specified in the publication); Homo sapiens [Bourbeau 2013]
- 0.0011 mM for 5-(tetradecyloxy)-2-furoyl-CoA (pH 7.5, 37°C, partially purified native enzyme); Rattus norvegicus [Chen 2009]
- 0.0011 mM for N-[4-(4-[[5-(cyclopentyloxy)pyridin-2-yl]oxy]phenyl)butan-2-yl]acetamide (isoform ACC1, in 50 mM Tris-acetate, at 37°C, pH not specified in the publication); Homo sapiens [Keil 2010]
- 0.0011 mM for N-[4-(4-[[6-(benzyloxy)pyridin-3-yl]oxy]phenyl)butan-2-yl]acetamide (isoform ACC1, in 50 mM Tris-acetate, at 37°C, pH not specified in the publication); Homo sapiens [Keil 2010]
- 0.0011 mM for tert-butyl [[trans-4-([[(2-pyridin-4-ylquinolin-4-yl)carbonyl]amino]methyl)cyclohexyl]methyl]carbamate (isoform ACC1, in 50 mM HEPES (pH 7.5), at 37°C); Homo sapiens [Bengtsson 2011]
- 0.00114 mM for N-[(2S)-4-(4-[[6-(propan-2-yloxy)pyridin-3-yl]oxy]phenyl)butan-2-yl]acetamide (isoform ACC1, in 50 mM Tris-acetate, at 37°C, pH not specified in the publication); Homo sapiens [Keil 2010]
- 0.0012 mM for 1'-[(2,6-diphenylpyridin-4-yl)carbonyl]spiro[chromene-2,4'-piperidin]-4(3H)-one; Mus musculus [Shinde 2008]
- 0.0012 mM for 1-[4-(4-[[6-(propan-2-yloxy)pyridin-3-yl]oxy]phenyl)butan-2-yl]urea (isoform ACC1, in 50 mM Tris-acetate, at 37°C, pH not specified in the publication); Homo sapiens [Keil 2010]
- 0.0012 mM for methyl [4-(4-[[6-(propan-2-yloxy)pyridin-3-yl]oxy]phenyl)butan-2-yl]carbamate (isoform ACC1, in 50 mM Tris-acetate, at 37°C, pH not specified in the publication); Homo sapiens [Keil 2010]
- 0.0012 mM for N-[(2S)-4-(4-[[5-(benzyloxy)pyridin-2-yl]oxy]phenyl)butan-2-yl]acetamide (isoform ACC1, in 50 mM Tris-acetate, at 37°C, pH not specified in the publication); Homo sapiens [Keil 2010]
- 0.0012 mM for N-[4-(4-[[5-(propan-2-yloxy)pyrazin-2-yl]oxy]phenyl)butan-2-yl]acetamide (isoform ACC2, in 50 mM Tris-acetate, at 37°C, pH not specified in the publication); Homo sapiens [Keil 2010]
- 0.0012 mM for tert-butyl [[trans-4-([[(2-[4-[2-(dimethylamino)ethyl]-piperidin-1-yl]quinolin-4-yl)carbonyl]amino]methyl)cyclohexyl]methyl]carbamate (isoform ACC1, in 50 mM HEPES (pH 7.5), at 37°C); Homo sapiens [Bengtsson 2011]
- 0.00127 mM for (4-[(2-methylquinolin-6-yl)methyl]piperidin-1-yl)[3-(1H-pyrazol-4-yl)phenyl]methanone (ACC1); Rattus norvegicus [Corbett 2010]
- 0.00127 mM for diclofop acid (wild type enzyme); Lolium rigidum [Yu 2007]
- 0.00128 mM for N-[3-(4-[[5-(cyclopentyloxy)pyridin-2-yl]oxy]phenyl)propyl]acetamide (isoform ACC2, in 50 mM Tris-acetate, at 37°C, pH not specified in the publication); Homo sapiens [Keil 2010]
- 0.0013 mM for tert-butyl [[trans-4-([[(2-[1-[2-(dimethylamino)ethyl]-1H-pyrazol-4-yl]quinolin-4-yl)carbonyl]amino]methyl)cyclohexyl]methyl]carbamate (isoform ACC1, in 50 mM HEPES (pH 7.5), at 37°C); Homo sapiens [Bengtsson 2011]
- 0.0013 mM for tert-butyl [[trans-4-([[(2-piperazin-1-ylquinolin-4-yl)-carbonyl]amino]methyl)cyclohexyl]methyl]carbamate (isoform ACC2, in 50 mM HEPES (pH 7.5), at 37°C); Homo sapiens [Bengtsson 2011]
- 0.00131 mM for N-[3-[2-(2-ethoxyphenoxy)-1,3-thiazol-5-yl]-1-methylprop-2-yn-1-yl]acetamide (isozyme ACC2); Homo sapiens [Clark 2006]
- 0.00132 mM for 1'-(1H-indazol-7-ylcarbonyl)-6,8-dimethylspiro[chromene-2,4'-piperidin]-4(3H)-one (ACC1); Rattus norvegicus [Corbett 2010]
- 0.00132 mM for N-[3-[2-(2-methoxyphenoxy)-1,3-thiazol-5-yl]-1-methylprop-2-yn-1-yl]acetamide (isozyme ACC2); Homo sapiens [Clark 2006]
- 0.00135 mM for 6'-amino-1-[(7-methyl-1H-indazol-5-yl)carbonyl]spiro[piperidine-4,2'-pyrano[3,2-b]pyridin]-4'(3'H)-one (ACC1); Rattus norvegicus [Corbett 2010]
- 0.00139 mM for 6-chloro-1'-(1H-indazol-7-ylcarbonyl)spiro[chromene-2,4'-piperidin]-4(3H)-one (ACC1); Rattus norvegicus [Corbett 2010]
- 0.0014 mM for ethyl [[trans-4-([[(2-[4-[2-(dimethylamino)ethyl]-piperidin-1-yl]quinolin-4-yl)carbonyl]-amino]methyl)cyclohexyl]methyl]carbamate (isoform ACC2, in 50 mM HEPES (pH 7.5), at 37°C); Homo sapiens [Bengtsson 2011]
- 0.00146 mM for 5-ethyl-3-(2'-methyl-4'-propoxybiphenyl-4-yl)-1,2,4-oxadiazole (pH and temperature not specified in the publication); Homo sapiens [Bourbeau 2013]
- 0.00162 mM for 1'-(1H-indazol-7-ylcarbonyl)-5-methoxyspiro[chromene-2,4'-piperidin]-4(3H)-one (ACC1); Rattus norvegicus [Corbett 2010]
- 0.00162 mM for methyl [4-([5-[3-(acetylamino)but-1-yn-1-yl]-1,3-thiazol-2-yl]oxy)phenoxy]acetate (isozyme ACC2); Homo sapiens [Clark 2006]
- 0.00163 mM for N-(1-[4'-(4-ethoxyphenoxy)biphenyl-4-yl]ethyl)acetamide (ACC1); Homo sapiens [Haque 2009]
- 0.0017 mM for [trans-4-([[(2-[4-[2-(dimethylamino)ethyl]piperidin-1-yl]quinolin-4-yl)carbonyl]amino]methyl)cyclohexyl]methyltert-butylcarbamate (isoform ACC2, in 50 mM HEPES (pH 7.5), at 37°C); Homo sapiens [Bengtsson 2011]
- 0.0017 mM for haloxyfop acid (wild type enzyme); Lolium rigidum [Yu 2007]
- 0.0017 mM for N-[3-[2-(4-hydroxyphenoxy)-1,3-thiazol-5-yl]-1-methylprop-2-yn-1-yl]acetamide (isozyme ACC2); Homo sapiens [Clark 2006]

Enzyme: EC 6.4.1.2: acetyl-CoA carboxylase.

References:
[Shukla 2004] Shukla, A.; Nycholat, C.; Subramanian, M.V.; Anderson, R.J.; Devine, M.D. Use of resistant ACCase mutants to screen for novel inhibitors against resistant and susceptible forms of ACCase from grass weeds (2004), J. Agric. Food Chem., 52, 5144-5150.
[Freiberg 2004] Freiberg, C.; Brunner, N.A.; Schiffer, G.; Lampe, T.; Pohlmann, J.; Brands, M.; Raabe, M.; Habich, D.; Ziegelbauer, K. Identification and characterization of the first class of potent bacterial acetyl-CoA carboxylase inhibitors with antibacterial activity (2004), J. Biol. Chem., 279, 26066-26073.
[Clark 2006] Clark, R.F.; Zhang, T.; Xin, Z.; Liu, G.; Wang, Y.; Hansen, T.M.; Wang, X.; Wang, R.; Zhang, X.; Frevert, E.U.; Camp, H.S.; Beutel, B.A.; Sham, H.L.; Gu, Y.G. Structure-activity relationships for a novel series of thiazolyl phenyl ether derivatives exhibiting potent and selective acetyl-CoA carboxylase 2 inhibitory activity (2006), Bioorg. Med. Chem. Lett., 16, 6078-6081.
[Clark 2007] Clark, R.F.; Zhang, T.; Wang, X.; Wang, R.; Zhang, X.; Camp, H.S.; Beutel, B.A.; Sham, H.L.; Gu, Y.G. Phenoxy thiazole derivatives as potent and selective acetyl-CoA carboxylase 2 inhibitors: Modulation of isozyme selectivity by incorporation of phenyl ring substituents (2007), Bioorg. Med. Chem. Lett., 17, 1961-1965.
[Yu 2007] Yu, Q.; Collavo, A.; Zheng, M.Q.; Owen, M.; Sattin, M.; Powles, S.B. Diversity of acetyl-coenzyme A carboxylase mutations in resistant Lolium populations: evaluation using clethodim (2007), Plant Physiol., 145, 547-558.
[Shinde 2008] Shinde, P.; Srivastava, S.K.; Odedara, R.; Tuli, D.; Munshi, S.; Patel, J.; Zambad, S.P.; Sonawane, R.; Gupta, R.C.; Chauthaiwale, V.; Dutt, C. Synthesis of spiro[chroman-2,4-piperidin]-4-one derivatives as acetyl-CoA carboxylase inhibitors (2008), Bioorg. Med. Chem. Lett., 19, 949-953.
[Haque 2009] Haque, T.S.; Liang, N.; Golla, R.; Seethala, R.; Ma, Z.; Ewing, W.R.; Cooper, C.B.; Pelleymounter, M.A.; Poss, M.A.; Cheng, D. Potent biphenyl- and 3-phenyl pyridine-based inhibitors of acetyl-CoA carboxylase (2009), Bioorg. Med. Chem. Lett., 19, 5872-5876.
[Chonan 2009] Chonan, T.; Oi, T.; Yamamoto, D.; Yashiro, M.; Wakasugi, D.; Tanaka, H.; Ohoka-Sugita, A.; Io, F.; Koretsune, H.; Hiratate, A. (4-Piperidinyl)-piperazine: a new platform for acetyl-CoA carboxylase inhibitors (2009), Bioorg. Med. Chem. Lett., 19, 6645-6648.
[Corbett 2010] Corbett, J.W.; Freeman-Cook, K.D.; Elliott, R.; Vajdos, F.; Rajamohan, F.; Kohls, D.; Marr, E.; Zhang, H.; Tong, L.; Tu, M.; Murdande, S.; Doran, S.D.; Houser, J.A.; Song, W.; Jones, C.J.; Coffey, S.B.; Buzon, L.; Minich, M.L.; Dirico, K.J.; Tapley, S.; McPherson, R.K.; Sugarman, E.; Harwood, H.J.; Esler, W. Discovery of small molecule isozyme non-specific inhibitors of mammalian acetyl-CoA carboxylase 1 and 2 (2010), Bioorg. Med. Chem. Lett., 20, 2383-2388.
[Chen 2009] Chen, C.H.; Chang, M.Y.; Lin, Y.S.; Lin, D.G.; Chen, S.W.; Chao, P.M. A herbal extract with acetyl-coenzyme A carboxylase inhibitory activity and its potential for treating metabolic syndrome (2009), Metab. Clin. Exp., 58, 1297-1305.
[Chonan 2011] Chonan, T.; Wakasugi, D.; Yamamoto, D.; Yashiro, M.; Oi, T.; Tanaka, H.; Ohoka-Sugita, A.; Io, F.; Koretsune, H.; Hiratate, A. Discovery of novel (4-piperidinyl)-piperazines as potent and orally active acetyl-CoA carboxylase 1/2 non-selective inhibitors: F-Boc and triF-Boc groups are acid-stable bioisosteres for the Boc group (2011), Bioorg. Med. Chem., 19, 1580-1593.
[Bengtsson 2011] Bengtsson, C.; Blaho, S.; Saitton, D.B.; Brickmann, K.; Broddefalk, J.; Davidsson, O.; Drmota, T.; Folmer, R.; Hallberg, K.; Hallen, S.; et al. Design of small molecule inhibitors of acetyl-CoA carboxylase 1 and 2 showing reduction of hepatic malonyl-CoA levels in vivo in obese Zucker rats (2011), Bioorg. Med. Chem., 19, 3039-3053.
[Keil 2010] Keil, S.; Mueller, M.; Zoller, G.; Haschke, G.; Schroeter, K.; Glien, M.; Ruf, S.; Focken, I.; Herling, A.W.; Schmoll, D. Identification and synthesis of novel inhibitors of acetyl-CoA carboxylase with in vitro and in vivo efficacy on fat oxidation (2010), J. Med. Chem., 53, 8679-8687.
[Kamata 2012a] Kamata, M.; Yamashita, T.; Kina, A.; Funata, M.; Mizukami, A.; Sasaki, M.; Tani, A.; Funami, M.; Amano, N.; Fukatsu, K. Design, synthesis, and structure-activity relationships of novel spiro-piperidines as acetyl-CoA carboxylase inhibitors (2012), Bioorg. Med. Chem. Lett., 22, 3643-3647.
[Kamata 2012b] Kamata, M.; Yamashita, T.; Kina, A.; Tawada, M.; Endo, S.; Mizukami, A.; Sasaki, M.; Tani, A.; Nakano, Y.; Watanabe, Y.; Furuyama, N.; Funami, M.; Amano, N.; Fukatsu, K. Symmetrical approach of spiro-pyrazolidinediones as acetyl-CoA carboxylase inhibitors (2012), Bioorg. Med. Chem. Lett., 22, 4769-4772.
[Bourbeau 2013] Bourbeau, M.P.; Siegmund, A.; Allen, J.G.; Shu, H.; Fotsch, C.; Bartberger, M.D.; Kim, K.W.; Komorowski, R.; Graham, M.; Busby, J.; Wang, M.; Meyer, J.; Xu, Y.; Salyers, K.; Fielden, M.; Veniant, M.M.; Gu, W. Piperazine oxadiazole inhibitors of acetyl-CoA carboxylase (2013), J. Med. Chem., 56, 10132-10141.